A pathway in Homo sapiens.

Steps of the pathway (the order is not curated; it follows the arrows of the diagram):
1. Tissue injury leads to Arachidonic acid
2. Arachidonic acid leads to (PGD2, PGE2, PGF2a, PGI2)
3. Arachidonic acid leads to (PGG2, PGH2) (catalysed by (PTGS1, PTGS2), PTGS2)
4. Arachidonic acid leads to PGE2
5. Arachidonic acid leads to (PGA1, PGE1, PGE2)
6. (PGD2, PGE2, PGF2a, PGI2) leads to (Inflammation, Pain)
7. (PGG2, PGH2) leads to Hemostasis
8. PGE2 leads to ([Angiogenesis], Cell proliferation, Metastasis)
9. (PGA1, PGE1, PGE2) leads to Protection of gastric mucosa
10. (Celecoxib, Rofecoxib) inhibits PTGS2
11. (Diclofenac, Ibuprofen, Naproxen) inhibits (PTGS1, PTGS2)

Gene products (2): PTGS1, PTGS2

Small molecules: Diclofenac (DrugBank DB00586), Arachidonic acid, PGD2 (CHEBI:15555), PGE2 (CHEBI:15551), PGF2a (CHEBI:15553), PGI2 (CHEBI:15552), PGG2 (CHEBI:27647), PGH2 (CHEBI:15554), PGA1 (CHEBI:15545), PGE1 (CHEBI:15544), Ibuprofen (DrugBank DB01050), Naproxen (DrugBank DB00788), Celecoxib (DrugBank DB00482), Rofecoxib (DrugBank DB00533)

This is the pathway: NSAIDs mechanism of action
Homo sapiens pathway, WikiPathways WP5513
Classified as: drug pathway

Nonsteroidal anti-inflammatory drugs (NSAIDs) work by inhibiting the cyclooxygenase enzymes PTGS1 (COX-1) and PTGS2 (COX-2), with different NSAIDs showing varying selectivity for the COX-2 isoform.  This inhibition blocks the conversion of arachidonic acid into prostaglandins (PGs).  Inspired by Figure 1 in PMID:32322101.

Linked pathways: Angiogenesis
Diagram labels: Non-selective NSAIDs; COX2-selective NSAIDs
Notes on components:
- PTGS1: "COX1" in source
- PTGS2: "COX2" in source
References:
- Schjerning AM et al. (2020) Cardiovascular effects and safety of (non-aspirin) NSAIDs. Nat Rev Cardiol. PMID 32322101